Norepinephrine
Macaca mulatta, Comparative Toxicogenomics Database, MeSH D009638

Norepinephrine results in increased activity of protein:
- TAAR1 (PMID 17234900)

Interactions in context:
- SLC6A2 protein affects the transport of Norepinephrine (PMID 11223167)
- SLC6A2 protein alternative form results in decreased transport of Norepinephrine (PMID 11223167)
